FYTTD1: innate immunity interactions
Curated in InnateDB. Organism: Homo sapiens.

- RNF2 interacts with FYTTD1 (physical association). anti bait coimmunoprecipitation, epithelial cell, prostate gland, PMID 24457600; affinity chromatography technology, PMID 24457600
- SUZ12 interacts with FYTTD1 (physical association). anti bait coimmunoprecipitation, epithelial cell, prostate gland, PMID 24457600; affinity chromatography technology, PMID 24457600